# urease accessory protein
KEGG ortholog K03192
Symbol: ureJ

Functional classification
- KEGG Orthology (KO) > Not Included in Pathway or Brite > Unclassified: genetic information processing > Protein processing

Genes in model organisms
- Pseudomonas aeruginosa PAO1: PA4894
- Synechocystis sp. PCC 6803: hupE

Cross-references
- COG: COG2370

References
- McMillan DJ et al. Characterisation of the urease gene cluster in Bordetella bronchiseptica. Gene 208:243-51 (1998) PMID:9524276
